One subsystem of Published model iCB925, a genome-scale metabolic model of an organism that the file does not name: 2 reactions and 2 genes.
The model file names no subsystems; reactions are grouped by the subsystem or pathway that their identifiers have in BiGG, VMH, KEGG or MetaCyc, so a group may be only a fragment of its pathway.

reaction | equation | compartment | EC | gene rule | PMID
SHCHCC2 | cobalt2 + scl <-> coscl + 3 h | cytoplasm | - | Cbei_2309 | -
THRPD | h + thrp -> applp + co2 | cytoplasm | - | Cbei_1269 | -

Genes: Cbei_2309, Cbei_1269

Subsystem: Vitamin B12 metabolism